mmu-miR-499-5p
Mus musculus, miRTarBase

Content: experimentally tested microRNA to target interactions; genes are those of the organism named

Repressed targets with strong evidence (5):
- Fzd8 (frizzled class receptor 8): Western blot; PMID 24593893
- Ppp3ca (protein phosphatase 3, catalytic subunit, alpha isoform): Western blot; PMID 24593893
- Pten (phosphatase and tensin homolog): Luciferase reporter assay, qRT-PCR, Western blot; PMID 26279439
- Sox6 (SRY (sex determining region Y)-box 6): Flow, Luciferase reporter assay, qRT-PCR, Western blot (site UCUUAUG-AGUCUUAC, UUUUAAA-AGUCUUAC); Flow, Luciferase reporter assay, qRT-PCR, Western blot; Luciferase reporter assay, Western blotting, qRT-PCR; PMID 24040263, 25793727, 38294713
- Vegfa (vascular endothelial growth factor A): Western blot; PMID 24593893

Weak evidence from HITS-CLIP, PMID 21258322 (3):
- Ccnd1 (cyclin D1)
- Pbx2 (pre B cell leukemia homeobox 2)
- Zfp617 (zinc finger protein 617)

Weak evidence from HITS-CLIP, PMID 23142080 (2):
Pknox1, Gprc5b

Weak evidence from HITS-CLIP, PMID 23597149 (1):
- Mcl1 (myeloid cell leukemia sequence 1)

Weak evidence from HITS-CLIP, PMID 25083871 (5):
- Auts2 (autism susceptibility candidate 2)
- Foxp2 (forkhead box P2)
- Pcdhb17 (protocadherin beta 17)
- Slc9d1 (solute carrier family 9 member D1)
- Terf2ip (telomeric repeat binding factor 2, interacting protein)
